MNXR133451: isochorismatase

Reaction: 3-((1-Carboxyethenyl)oxy)cyclohepta-1,6-diene-1-carboxylate + H2O = Cyclohepta-3-hydroxy-1,6-diene-1-carboxylate + pyruvate
Not balanced or not checked.
EC numbers: 3.3.2.1 (isochorismatase)

The same reaction in each source database:
- SABIO-RK 7760: H2O + 3-((1-Carboxyethenyl)oxy)cyclohepta-1,6-diene-1-carboxylate = Pyruvate + Cyclohepta-3-hydroxy-1,6-diene-1-carboxylate
